HrcA regulon
Propionibacterium acnes KPA171202, RegPrecise 3

Biological process: Heat shock response
Effector: Heat shock
Regulator family: HrcA
Regulator locus tag: PPA0915
Regulog: HrcA - Frankineae/Propionibacterineae/Pseudonocardiaceae
Regulator type: Transcription factor
Regulation mode: repressor
Size: 6 genes in 3 operons
Method: comparative genomics reconstruction; positions are relative to the first gene's start codon

Regulated operons:
Operon groS-groL
  Sites: CTGGCACTCCCGTTGCCTGAGTGCCAA at -179 (score 6.4); TTGGCACTCTCGTGGTGAGTGTGCCAA at -132 (score 6.5)
  groS (PPA1773): Heat shock protein 60 family co-chaperone GroES
  groL (PPA1772): Heat shock protein 60 family chaperone GroEL
Operon hrcA-dnaJ-rsmE
  Site: GTGGCACTCGGCACCCGAGAGTGCCAA at -67 (score 6.7)
  hrcA (PPA0915): Heat shock response transcriptional regulator HrcA, HrcA family
  dnaJ (PPA0916): Chaperone protein DnaJ
  rsmE (PPA0917): 16S ribosomal RNA methyltransferase
Operon groL2
  Sites: TTTGCACTCGCTGGGTGTGAGTGCTAA at -230 (score 6.5); TTGGCACTCGACAAGCGAGAGTGCTAC at -195 (score 6.5)
  groL2 (PPA0453): Heat shock protein 60 family chaperone GroEL
